Regulated entity: LRRC4
Type: protein
Organism: Homo sapiens
Identifier: Q9HBW1
Protein name: Leucine-rich repeat-containing protein 4

Curated causal relations that act on it:
1. NTNG2 (Netrin-G2) up-regulates the activity of LRRC4 by binding.
  Evidence (PMID 19467332; Homo sapiens, neuron): The NGL (netrin-G ligand; LRRC4) family of synaptic cell adhesion molecules belongs to the superfamily of leucine-rich repeat (LRR) proteins. The three known members of the NGL family, NGL-1, NGL-2, and NGL-3, are mainly localized to the postsynaptic side of excitatory synapses, and interact with the presynaptic ligands, netrin-G1, netrin-G2, and LAR, respectively.